Curated chemical-gene interactions, Comparative Toxicogenomics Database
Organism: Bos taurus

Interactions in context:
- [the compound co-treated with ALB protein] results in increased expression of S100G mRNA (PMID 20149859)
- [the compound co-treated with ALB protein] results in increased expression of S100G protein (PMID 20149859)
- Fulvestrant inhibits the reaction [[the compound co-treated with ALB protein] results in increased expression of S100G mRNA] (PMID 20149859)
- Fulvestrant inhibits the reaction [[the compound co-treated with ALB protein] results in increased expression of S100G protein] (PMID 20149859)
- Pertussis Toxin inhibits the reaction [[the compound co-treated with ALB protein] results in increased expression of S100G mRNA] (PMID 20149859)
- Pertussis Toxin inhibits the reaction [[the compound co-treated with ALB protein] results in increased expression of S100G protein] (PMID 20149859)
- [Wortmannin co-treated with U 0126] inhibits the reaction [[the compound co-treated with ALB protein] results in increased expression of S100G mRNA] (PMID 20149859)
- [Wortmannin co-treated with U 0126] inhibits the reaction [[the compound co-treated with ALB protein] results in increased expression of S100G protein] (PMID 20149859)

Compound: Estrogens (MeSH D004967)
